Category: Splicing factor SR
Organism: Homo sapiens
Source: UniProt family, family

Members (26):
- CLASRP, PNISR, RBM23, RBM39, RNPS1, SCAF1, SREK1, SRRM1, SRSF1, SRSF10, SRSF11, SRSF12, SRSF2, SRSF3, SRSF4, SRSF5, SRSF6, SRSF7, SRSF8, SRSF9, TRA2A, TRA2B, U2AF1, U2AF1L4, U2AF2, U2SURP